MNXR168435: reaction in the MetaNetX namespace

Reaction: omega-hydroxy-15-methyl-hexadecanoate (MNXM147245) + NADP(+) (MNXM5) + H2O (WATER) = H(+) (MNXM1) + 15-methylhexadecanoate (MNXM33453) + O2 (MNXM735438) + NADPH (MNXM738702)
Mass and charge balanced.

The same reaction in each source database:
- Rhea 43956: 15-methylhexadecanoate + NADPH + O2 + H(+) = omega-hydroxy-15-methyl-hexadecanoate + NADP(+) + H2O
